Relations of Homo sapiens ZNF790-AS1 in Comparative Toxicogenomics Database, through Pathway Commons

ZNF790-AS1 is affected by aristolochic acid A [PMID 33212167]; propofol [PMID 35238236]; sodium arsenite [PMID 34032870].